# Cyp2c39 (Cytochrome P450 2C39, P56656), Mus musculus

Lipid metabolism enzyme curated in SwissLipids (SLP:000001670). Curated reactions: 2.

1. 1 FMNH2 + 1 O2 + 1 (5Z,8Z,11Z,14Z)-eicosatetraenoate => 1 FMN + 1 14,15-epoxy-(5Z,8Z,11Z)-eicosatrienoate + 1 H2O + 1 H+ (RHEA:51473)
2. 1 (5Z,8Z,11Z,14Z)-eicosatetraenoate + 1 FMNH2 + 1 O2 => 1 H2O + 1 H+ + 1 11,12-epoxy-(5Z,8Z,14Z)-eicosatrienoate + 1 FMN (RHEA:51481)